MNXR183357: L-leucyl-tRNALeu:L-phenylalanyl-tRNAPhe leucyltransferase (cyclizing)

Reaction: L-Leucyl-tRNA + L-Phenylalanyl-tRNA(Phe) = a tRNAPhe + a tRNALeu + cyclo(L-phenylalanyl-L-leucyl)
Not balanced or not checked.
EC numbers: 2.3.2.20 (cyclo(L-leucyl-L-phenylalanyl) synthase)

The same reaction in each source database:
- ModelSEED rxn40165 (L-leucyl-tRNALeu:L-phenylalanyl-tRNAPhe leucyltransferase (cyclizing)): L-Leucyl-tRNA + L-Phenylalanyl-tRNA(Phe) = tRNA(Leu) + tRNA(Phe) + Cyclo(L-leucyl-L-phenylalanyl)
